Relations of Homo sapiens RPS10P13 in Comparative Toxicogenomics Database, through Pathway Commons

RPS10P13 is affected by chloropicrin [PMID 26352163, 28476498]; temozolomide [PMID 31758290].